# S-adenosyl-L-methionine:2-demethylmenaquinone C8-methyltransferase
KEGG reaction R12239

Equation:
2 S-Adenosyl-L-methionine + 2-Demethylmenaquinone + Reduced flavodoxin <=> S-Adenosyl-L-homocysteine + L-Methionine + 5'-Deoxyadenosine + 2-Demethyl-8-methylmenaquinone + Oxidized flavodoxin

Compounds:
S-Adenosyl-L-methionine (C00019, C15H22N6O5S)
S-Adenosyl-L-homocysteine (C00021, C14H20N6O5S)
L-Methionine (C00073, C5H11NO2S)
Reduced flavodoxin (C02745)
Oxidized flavodoxin (C02869)
5'-Deoxyadenosine (C05198, C10H13N5O3)
2-Demethylmenaquinone (C05818, C15H14O2(C5H8)n)
2-Demethyl-8-methylmenaquinone (C22028, C16H16O2(C5H8)n)

Substrate-product pairs:
2-Demethylmenaquinone / 2-Demethyl-8-methylmenaquinone (RC00332)

Enzymes:
menaquinone C8-methyltransferase (EC 2.1.1.350)

Orthologs:
menaquinone C8-methyltransferase (mqnK, menK, K23078)

Cross-references:
RHEA: 57703
